Granzyme B (GZMB, UniProt P10144)

Organism: Homo sapiens
EC: 3.4.21.79

Function
This enzyme is necessary for target cell lysis in cell- mediated immune responses. It cleaves after Asp. Seems to be linked to an activation cascade of caspases (aspartate-specific cysteine proteases) responsible for apoptosis execution. Cleaves caspase-3, -7, -9 and 10 to give rise to active enzymes mediating apoptosis

Reactions catalysed
CAD protein => CAD-Topo II-HMG 1-HMG 2-H1

Regulation
[Caspase-3:Caspase-7:Granzyme B] activates (+) [ICAD:CAD protein]
Granzyme B activates (+) [ICAD:CAD protein]
Granzyme B activates (+) Caspase-3